Organism: Homo sapiens
Source: DisGeNet, disease

Members (68):
ABO, ADH1B, ADH1C, ADH4, AKR1A1, ALDH1A1, ALDH2, APOE, BDNF, BMAL2, CCKAR, CDK20, CHRNA3, CHRNA5, CNR2, COMT, CRH, CYP2E1, DRD2, DRD3, DRD4, EGFR, F2, FN1, FSHB, FYN, GABBR1, GABRA1, GABRA2, GABRG2, GAL, GALR3, GATA4, GGT1, GHSR, GPHN, HFE, HTR1A, HTR2A, IGF1, IL17A, LDLR, LHB, MAOA, MMP2, MPDZ, NPY, NPY2R, NPY5R, OPRM1
PDE4B, PDYN, POMC, RCBTB1, SHBG, SIRT1, SLC6A3, SLC6A4, SNCA, TACR1, TACR3, TAS2R16, TAS2R38, TBX19, TF, TLR2, TLR4, TPH2

Category: Alcohol abuse